AASS (Homo sapiens): relations recorded in HumanCyc
Pathway Commons derived these pairs by rule from the database's reactions. Any PMIDs belong to those reactions, and may not test the pair.

AASS catalyses a step that follows the step catalysed by ABAT [PMID 235294, 1169916, 10775527]; D2HGDH [PMID 235294, 1169916, 6434529, 7564244, 10775527, 15070399 and 1 more]; GOT1 [PMID 235294, 1169916, 7460273, 10775527, 27827456]; GOT1L1 [PMID 235294, 1169916, 10775527]; GPT [PMID 235294, 1169916, 1931970, 10775527]; GPT2 [PMID 235294, 1169916, 10775527, 11863375]; IDH1 [PMID 235294, 1169916, 10775527, 15173171]; IDH2 [PMID 11969, 235294, 1169916, 6434529, 10775527, 11278619 and 5 more]; L2HGDH [PMID 235294, 1169916, 6434529, 10775527, 15385440, 15548604 and 1 more]; PSAT1 [PMID 235294, 1169916, 10775527, 12633500].
AASS catalyses a step that precedes the step catalysed by ABAT [PMID 235294, 1169916, 10775527]; EARS2 [PMID 235294, 1169916, 6434529, 10775527, 15779907]; EPRS1 [PMID 235294, 1169916, 10775527]; FPGS [PMID 235294, 1169916, 1409616, 6434529, 8662720, 10775527]; GAD1 [PMID 235294, 1169916, 10673368, 10775527]; GAD2 [PMID 235294, 1169916, 10673368, 10775527]; GCLC [PMID 235294, 1169916, 9675072, 10775527, 16608839]; GCLM [PMID 235294, 1169916, 9675072, 10775527, 16608839]; GLUL [PMID 235294, 1169916, 8551033, 9359847, 10775527, 19895308]; GOT1 [PMID 235294, 1169916, 7460273, 10775527, 27827456]; GOT1L1 [PMID 235294, 1169916, 10775527]; GPT [PMID 235294, 1169916, 1931970, 10775527]; GPT2 [PMID 235294, 1169916, 10775527, 11863375]; NAGS [PMID 235294, 1169916, 6434529, 7126172, 10775527, 12459178 and 1 more]; PSAT1 [PMID 235294, 1169916, 10775527, 12633500]; RIMKLA [PMID 235294, 1169916, 10775527]; SLC17A6 [PMID 235294, 1169916, 10775527]; SLC17A7 [PMID 235294, 1169916, 10775527]; SLC17A8 [PMID 235294, 1169916, 10775527]; SLC3A2 [PMID 235294, 1169916, 7358676, 10775527]; SLC7A11 [PMID 235294, 1169916, 7358676, 10775527].